Particulate Matter (part 7 of 12)
Rattus norvegicus, Comparative Toxicogenomics Database, MeSH D052638

- [Oxygen deficiency co-treated with Blood Glucose deficiency co-treated with Particulate Matter] results in increased expression of MYC mRNA (PMID 33729688)
- [Oxygen deficiency co-treated with Blood Glucose deficiency co-treated with Particulate Matter] results in increased expression of MYH4 mRNA (PMID 33729688)
- [Air Pollutants results in increased abundance of Particulate Matter] which results in increased expression of MYH7 mRNA (PMID 28106813)
- [Air Pollutants results in increased abundance of Particulate Matter] which results in decreased expression of MYH7B mRNA (PMID 28106813)
- [Air Pollutants results in increased abundance of Particulate Matter] which results in increased expression of MYL4 mRNA (PMID 28106813)
- [Oxygen deficiency co-treated with Blood Glucose deficiency co-treated with Particulate Matter] results in decreased expression of MYL4 mRNA (PMID 33729688)
- [Oxygen deficiency co-treated with Blood Glucose deficiency co-treated with Particulate Matter] results in decreased expression of MYL7 mRNA (PMID 33729688)
- [Oxygen deficiency co-treated with Blood Glucose deficiency co-treated with Particulate Matter] results in increased expression of MYO1G mRNA (PMID 33729688)
- [Air Pollutants results in increased abundance of Particulate Matter] which results in decreased expression of MYO7A mRNA (PMID 33194559)
- [Oxygen deficiency co-treated with Blood Glucose deficiency co-treated with Particulate Matter] results in decreased expression of MYOM3 mRNA (PMID 33729688)
- [Air Pollutants results in increased abundance of Particulate Matter] which results in increased expression of MYOZ2 mRNA (PMID 28106813)
- [Oxygen deficiency co-treated with Blood Glucose deficiency co-treated with Particulate Matter] results in increased expression of NAB2 mRNA (PMID 33729688)
- [Air Pollutants results in increased abundance of Particulate Matter] which results in increased expression of NAIP2 mRNA (PMID 28106813)
- [Oxygen deficiency co-treated with Blood Glucose deficiency co-treated with Particulate Matter] results in increased expression of NAPSA mRNA (PMID 33729688)
- [dan-shen root extract co-treated with Andrographis paniculata extract] inhibits the reaction [[Oxygen deficiency co-treated with Blood Glucose deficiency co-treated with Particulate Matter] results in decreased expression of NCAPH mRNA] (PMID 33729688)
- [Oxygen deficiency co-treated with Blood Glucose deficiency co-treated with Particulate Matter] results in decreased expression of NCAPH mRNA (PMID 33729688)
- [Oxygen deficiency co-treated with Blood Glucose deficiency co-treated with Particulate Matter] results in increased expression of NCF4 mRNA (PMID 33729688)
- [Oxygen deficiency co-treated with Blood Glucose deficiency co-treated with Particulate Matter] results in increased expression of NCR3 mRNA (PMID 33729688)
- [dan-shen root extract co-treated with Andrographis paniculata extract] inhibits the reaction [[Oxygen deficiency co-treated with Blood Glucose deficiency co-treated with Particulate Matter] results in decreased expression of NDC80 mRNA] (PMID 33729688)
- [Oxygen deficiency co-treated with Blood Glucose deficiency co-treated with Particulate Matter] results in decreased expression of NDC80 mRNA (PMID 33729688)
- [Oxygen deficiency co-treated with Blood Glucose deficiency co-treated with Particulate Matter] results in increased expression of NDRG1 mRNA (PMID 33729688)
- [Air Pollutants results in increased abundance of Particulate Matter] which affects the expression of NDUFS2 mRNA (PMID 30807911)
- [Oxygen deficiency co-treated with Blood Glucose deficiency co-treated with Particulate Matter] results in decreased expression of NEBL mRNA (PMID 33729688)
- [Air Pollutants results in increased abundance of Particulate Matter] which results in decreased expression of NEK10 mRNA (PMID 33194559)
- [Oxygen deficiency co-treated with Blood Glucose deficiency co-treated with Particulate Matter] results in decreased expression of NET1 mRNA (PMID 33729688)
- Acetylcysteine inhibits the reaction [Particulate Matter results in decreased expression of NFE2L2 protein] (PMID 35285579)
- [Air Pollutants results in increased abundance of [Particulate Matter co-treated with Ozone]] which results in increased expression of NFE2L2 mRNA (PMID 36423397)
- alpha-Linolenic Acid inhibits the reaction [Cholesterol promotes the reaction [Particulate Matter results in increased expression of NFE2L2 mRNA]] (PMID 30672636)
- alpha-Linolenic Acid inhibits the reaction [Particulate Matter promotes the reaction [Cholesterol results in increased expression of NFE2L2 mRNA]] (PMID 30672636)
- Cholesterol promotes the reaction [Particulate Matter results in increased expression of NFE2L2 protein] (PMID 30672636)
- diphenyldiselenide promotes the reaction [[Vehicle Emissions results in increased abundance of Particulate Matter] which results in increased expression of NFE2L2 mRNA] (PMID 36174737)
- NFE2L2 inhibits the reaction [Particulate Matter results in increased expression of RELA protein] (PMID 35285579)
- NFE2L2 inhibits the reaction [Particulate Matter results in increased expression of RELA protein modified form] (PMID 35285579)
- NFE2L2 inhibits the reaction [Particulate Matter results in increased expression of TNF protein] (PMID 35285579)
- [Particulate Matter co-treated with Acetylcysteine] results in increased expression of NFE2L2 protein (PMID 35285579)
- [Particulate Matter co-treated with undecan-2-one] results in increased expression of NFE2L2 protein (PMID 35285579)
- Particulate Matter promotes the reaction [Cholesterol results in increased expression of NFE2L2 mRNA] (PMID 30672636)
- undecan-2-one inhibits the reaction [Particulate Matter results in decreased expression of NFE2L2 protein] (PMID 35285579)
- [Vehicle Emissions results in increased abundance of Particulate Matter] which results in increased expression of NFE2L2 mRNA (PMID 36174737)
- diphenyldiselenide inhibits the reaction [[Vehicle Emissions results in increased abundance of Particulate Matter] which results in increased expression of NFKB1 mRNA] (PMID 36174737)
- [Vehicle Emissions results in increased abundance of Particulate Matter] which results in increased expression of NFKB1 mRNA (PMID 36174737)
- Acetylcysteine inhibits the reaction [Particulate Matter results in increased phosphorylation of NFKBIA protein] (PMID 35285579)
- undecan-2-one inhibits the reaction [Particulate Matter results in increased phosphorylation of NFKBIA protein] (PMID 35285579)
- [Air Pollutants results in increased abundance of Particulate Matter] which results in increased expression of NGP mRNA (PMID 28106813)
- [Air Pollutants results in increased abundance of Particulate Matter] which results in decreased expression of NHSL1 mRNA (PMID 28106813)
- Particulate Matter promotes the reaction [Homocysteine results in decreased expression of NKX2-5 protein] (PMID 27203204)
- [Oxygen deficiency co-treated with Blood Glucose deficiency co-treated with Particulate Matter] results in decreased expression of NLRC5 mRNA (PMID 33729688)
- [Oxygen deficiency co-treated with Blood Glucose deficiency co-treated with Particulate Matter] results in increased expression of NLRP12 mRNA (PMID 33729688)
- 2-(4-morpholinyl)-8-phenyl-4H-1-benzopyran-4-one inhibits the reaction [peiminine inhibits the reaction [Particulate Matter results in increased expression of NLRP3 protein]] (PMID 36898572)
- [dan-shen root extract co-treated with Andrographis paniculata extract] inhibits the reaction [[Oxygen deficiency co-treated with Blood Glucose deficiency co-treated with Particulate Matter] results in increased expression of NLRP3 mRNA] (PMID 33729688)
- [dan-shen root extract co-treated with Andrographis paniculata extract] inhibits the reaction [[Oxygen deficiency co-treated with Blood Glucose deficiency co-treated with Particulate Matter] results in increased expression of NLRP3 protein] (PMID 33729688)
- N-(1,2,3,5,6,7-hexahydro-S-indacen-4-ylcarbamoyl)-4-(2-hydroxy-2-propanyl)-2-furansulfonamide inhibits the reaction [Particulate Matter results in increased expression of NLRP3 protein] (PMID 38237716)
- Nigericin inhibits the reaction [peiminine inhibits the reaction [Particulate Matter results in increased expression of NLRP3 protein]] (PMID 36898572)
- [Oxygen deficiency co-treated with Blood Glucose deficiency co-treated with Particulate Matter] results in increased expression of NLRP3 mRNA (PMID 33729688)
- [Oxygen deficiency co-treated with Blood Glucose deficiency co-treated with Particulate Matter] results in increased expression of NLRP3 protein (PMID 33729688)
- peiminine inhibits the reaction [Particulate Matter results in increased expression of NLRP3 protein] (PMID 36898572)
- [Oxygen deficiency co-treated with Blood Glucose deficiency co-treated with Particulate Matter] results in increased expression of NOCT mRNA (PMID 33729688)
- [Oxygen deficiency co-treated with Blood Glucose deficiency co-treated with Particulate Matter] results in increased expression of NOP2 mRNA (PMID 33729688)
- [Vehicle Emissions results in increased abundance of Particulate Matter] which results in decreased expression of NOS1 mRNA (PMID 30692026)
- [Vehicle Emissions results in increased abundance of Particulate Matter] which results in decreased expression of NOS1 protein (PMID 30692026)
- [Air Pollutants results in increased abundance of Particulate Matter] which results in increased expression of NOS2 mRNA (PMID 25119738, 32004873)
- alpha-Linolenic Acid inhibits the reaction [Particulate Matter promotes the reaction [[Cholesterol, Dietary co-treated with NG-Nitroarginine Methyl Ester] results in increased expression of NOS2 mRNA]] (PMID 29423081)
- alpha-Linolenic Acid inhibits the reaction [Particulate Matter promotes the reaction [[Cholesterol, Dietary co-treated with NG-Nitroarginine Methyl Ester] results in increased expression of NOS2 protein]] (PMID 29423081)
- [Oxygen deficiency co-treated with Blood Glucose deficiency co-treated with Particulate Matter] results in increased expression of NOS2 mRNA (PMID 33729688)
- [Ozone co-treated with Particulate Matter] results in increased expression of NOS2 protein (PMID 23968387)
- [Particulate Matter co-treated with Ozone] results in increased expression of NOS2 mRNA (PMID 24136897)
- Particulate Matter inhibits the reaction [alpha-Linolenic Acid inhibits the reaction [[Cholesterol, Dietary co-treated with NG-Nitroarginine Methyl Ester] results in increased expression of NOS2 mRNA]] (PMID 29423081)
- Particulate Matter inhibits the reaction [alpha-Linolenic Acid inhibits the reaction [[Cholesterol, Dietary co-treated with NG-Nitroarginine Methyl Ester] results in increased expression of NOS2 protein]] (PMID 29423081)
- Particulate Matter promotes the reaction [[Cholesterol, Dietary co-treated with NG-Nitroarginine Methyl Ester] results in increased expression of NOS2 mRNA] (PMID 29423081)
- Particulate Matter promotes the reaction [[Cholesterol, Dietary co-treated with NG-Nitroarginine Methyl Ester] results in increased expression of NOS2 protein] (PMID 29423081)
- SB 203580 inhibits the reaction [Particulate Matter results in increased expression of NOS2 mRNA] (PMID 31199065)
- [Vehicle Emissions results in increased abundance of Particulate Matter] which results in decreased methylation of NOS2 gene (PMID 26778509)
- [Air Pollutants results in increased abundance of Particulate Matter] which results in decreased expression of NOS3 mRNA (PMID 25119738, 30245447)
- [Air Pollutants results in increased abundance of Particulate Matter] which results in decreased expression of NOS3 protein (PMID 30245447)
- [Vehicle Emissions results in increased abundance of Particulate Matter] which results in decreased expression of NOS3 mRNA (PMID 30692026)
- [Vehicle Emissions results in increased abundance of Particulate Matter] which results in decreased expression of NOS3 protein (PMID 30692026)
- [Cholecalciferol co-treated with Dietary Fats co-treated with Particulate Matter] results in increased expression of NOTCH1 mRNA (PMID 36603807)
- N-(N-(3,5-difluorophenacetyl)alanyl)phenylglycine tert-butyl ester inhibits the reaction [[Tobacco Smoke Pollution results in increased abundance of Particulate Matter] which results in increased cleavage of NOTCH1 protein] (PMID 30794693)
- [Tobacco Smoke Pollution results in increased abundance of Particulate Matter] which results in increased cleavage of NOTCH1 protein (PMID 30794693)
- [Cholecalciferol co-treated with Dietary Fats co-treated with Particulate Matter] results in increased expression of NOTCH2 mRNA (PMID 36603807)
- [Cholecalciferol co-treated with Dietary Fats co-treated with Particulate Matter] results in increased expression of NOTCH2 protein (PMID 36603807)
- [Oxygen deficiency co-treated with Blood Glucose deficiency co-treated with Particulate Matter] results in increased expression of NOTCH2 mRNA (PMID 33729688)
- [Cholecalciferol co-treated with Dietary Fats co-treated with Particulate Matter] results in increased expression of NOTCH3 mRNA (PMID 36603807)
- [Cholecalciferol co-treated with Dietary Fats co-treated with Particulate Matter] results in increased expression of NOTCH4 mRNA (PMID 36603807)
- [Cholecalciferol co-treated with Dietary Fats co-treated with Particulate Matter] results in increased expression of NOTCH4 protein (PMID 36603807)
- [Air Pollutants results in increased abundance of Particulate Matter] which results in decreased expression of NP4 mRNA (PMID 33194559)
- [Oxygen deficiency co-treated with Blood Glucose deficiency co-treated with Particulate Matter] results in increased expression of NPAS2 mRNA (PMID 33729688)
- [Air Pollutants results in increased abundance of Particulate Matter] which results in increased expression of NPPA mRNA (PMID 28106813)
- [Oxygen deficiency co-treated with Blood Glucose deficiency co-treated with Particulate Matter] results in increased expression of NPPA mRNA (PMID 33729688)
- [Oxygen deficiency co-treated with Blood Glucose deficiency co-treated with Particulate Matter] results in increased expression of NPPB mRNA (PMID 33729688)
- [Oxygen deficiency co-treated with Blood Glucose deficiency co-treated with Particulate Matter] results in increased expression of NPTX1 mRNA (PMID 33729688)
- [Ovalbumin affects the susceptibility to Particulate Matter] which results in decreased expression of NPW mRNA (PMID 19176365)
- [Air Pollutants results in increased abundance of [Particulate Matter co-treated with Ozone]] which results in increased expression of NQO1 mRNA (PMID 36423397)
- alpha-Linolenic Acid inhibits the reaction [Particulate Matter promotes the reaction [Cholesterol results in increased expression of NQO1 mRNA]] (PMID 30672636)
- Cholesterol promotes the reaction [Particulate Matter results in increased expression of NQO1 protein] (PMID 30672636)
- Particulate Matter promotes the reaction [Cholesterol results in increased expression of NQO1 mRNA] (PMID 30672636)
- [Air Pollutants results in increased abundance of Particulate Matter] which results in decreased expression of NR1D1 mRNA (PMID 28106813)
- [Air Pollutants results in increased abundance of Particulate Matter] which results in decreased expression of NR1D2 mRNA (PMID 28106813)
- [Oxygen deficiency co-treated with Blood Glucose deficiency co-treated with Particulate Matter] results in decreased expression of NR1D2 mRNA (PMID 33729688)
- [Oxygen deficiency co-treated with Blood Glucose deficiency co-treated with Particulate Matter] results in increased expression of NR4A3 mRNA (PMID 33729688)
- [Oxygen deficiency co-treated with Blood Glucose deficiency co-treated with Particulate Matter] results in increased expression of NR5A2 mRNA (PMID 33729688)
- [dan-shen root extract co-treated with Andrographis paniculata extract] inhibits the reaction [[Oxygen deficiency co-treated with Blood Glucose deficiency co-treated with Particulate Matter] results in decreased expression of NSD3 mRNA] (PMID 33729688)
- [Oxygen deficiency co-treated with Blood Glucose deficiency co-treated with Particulate Matter] results in decreased expression of NSD3 mRNA (PMID 33729688)
- [Air Pollutants results in increased abundance of Particulate Matter] which results in decreased expression of NSG2 mRNA (PMID 28106813)
- [Oxygen deficiency co-treated with Blood Glucose deficiency co-treated with Particulate Matter] results in decreased expression of NUDT12 mRNA (PMID 33729688)
- [Oxygen deficiency co-treated with Blood Glucose deficiency co-treated with Particulate Matter] results in increased expression of NUDT6 mRNA (PMID 33729688)
- [Air Pollutants results in increased abundance of Particulate Matter] which results in increased expression of NUF2 mRNA (PMID 28106813)
- [Air Pollutants results in increased abundance of Particulate Matter] which results in increased expression of NUP43 mRNA (PMID 28106813)
- [dan-shen root extract co-treated with Andrographis paniculata extract] inhibits the reaction [[Oxygen deficiency co-treated with Blood Glucose deficiency co-treated with Particulate Matter] results in decreased expression of OAS1A mRNA] (PMID 33729688)
- [Oxygen deficiency co-treated with Blood Glucose deficiency co-treated with Particulate Matter] results in decreased expression of OAS1A mRNA (PMID 33729688)
- [dan-shen root extract co-treated with Andrographis paniculata extract] inhibits the reaction [[Oxygen deficiency co-treated with Blood Glucose deficiency co-treated with Particulate Matter] results in decreased expression of OAS1G mRNA] (PMID 33729688)
- [Oxygen deficiency co-treated with Blood Glucose deficiency co-treated with Particulate Matter] results in decreased expression of OAS1G mRNA (PMID 33729688)
- [dan-shen root extract co-treated with Andrographis paniculata extract] inhibits the reaction [[Oxygen deficiency co-treated with Blood Glucose deficiency co-treated with Particulate Matter] results in decreased expression of OAS1I mRNA] (PMID 33729688)
- [Oxygen deficiency co-treated with Blood Glucose deficiency co-treated with Particulate Matter] results in decreased expression of OAS1I mRNA (PMID 33729688)
- [dan-shen root extract co-treated with Andrographis paniculata extract] inhibits the reaction [[Oxygen deficiency co-treated with Blood Glucose deficiency co-treated with Particulate Matter] results in decreased expression of OAS2 mRNA] (PMID 33729688)
- [Oxygen deficiency co-treated with Blood Glucose deficiency co-treated with Particulate Matter] results in decreased expression of OAS2 mRNA (PMID 33729688)
- [dan-shen root extract co-treated with Andrographis paniculata extract] inhibits the reaction [[Oxygen deficiency co-treated with Blood Glucose deficiency co-treated with Particulate Matter] results in decreased expression of OASL mRNA] (PMID 33729688)
- [Oxygen deficiency co-treated with Blood Glucose deficiency co-treated with Particulate Matter] results in decreased expression of OASL mRNA (PMID 33729688)
- [dan-shen root extract co-treated with Andrographis paniculata extract] inhibits the reaction [[Oxygen deficiency co-treated with Blood Glucose deficiency co-treated with Particulate Matter] results in decreased expression of OASL2 mRNA] (PMID 33729688)
- [Oxygen deficiency co-treated with Blood Glucose deficiency co-treated with Particulate Matter] results in decreased expression of OASL2 mRNA (PMID 33729688)
- SOD2 protein inhibits the reaction [Particulate Matter affects the localization of OCLN protein] (PMID 21122029)
- [Air Pollutants results in increased abundance of [Particulate Matter co-treated with Ozone]] which results in decreased methylation of OGG1 gene (PMID 36423397)
- [Air Pollutants results in increased abundance of [Particulate Matter co-treated with Ozone]] which results in increased expression of OGG1 mRNA (PMID 36423397)
- [Oxygen deficiency co-treated with Blood Glucose deficiency co-treated with Particulate Matter] results in decreased expression of OGN mRNA (PMID 33729688)
- [Air Pollutants results in increased abundance of Particulate Matter] which results in increased expression of OLR1 mRNA (PMID 25119738)
- [Oxygen deficiency co-treated with Blood Glucose deficiency co-treated with Particulate Matter] results in increased expression of OLR1 mRNA (PMID 33729688)
- [Particulate Matter co-treated with Volatile Organic Compounds] results in decreased expression of OMP mRNA (PMID 25265048)
- [Air Pollutants results in increased abundance of Particulate Matter] which results in increased expression of OSBPL8 mRNA (PMID 28106813)
- [Oxygen deficiency co-treated with Blood Glucose deficiency co-treated with Particulate Matter] results in increased expression of OSCAR mRNA (PMID 33729688)
- [Oxygen deficiency co-treated with Blood Glucose deficiency co-treated with Particulate Matter] results in increased expression of OSM mRNA (PMID 33729688)
- [Air Pollutants results in increased abundance of Particulate Matter] which results in decreased expression of OSR2 mRNA (PMID 33194559)
- [Air Pollutants results in increased abundance of Particulate Matter] which results in decreased expression of OXCT1 mRNA (PMID 28106813)
- [Oxygen deficiency co-treated with Blood Glucose deficiency co-treated with Particulate Matter] results in increased expression of PADI4 mRNA (PMID 33729688)
- [Oxygen deficiency co-treated with Blood Glucose deficiency co-treated with Particulate Matter] results in increased expression of PAK1IP1 mRNA (PMID 33729688)
- [Air Pollutants results in increased abundance of Particulate Matter] which results in increased expression of PARD3B mRNA (PMID 28106813)
- N-(N-(3,5-difluorophenacetyl)alanyl)phenylglycine tert-butyl ester inhibits the reaction [[Tobacco Smoke Pollution results in increased abundance of Particulate Matter] which results in increased cleavage of PARP1 protein] (PMID 30794693)
- [Tobacco Smoke Pollution results in increased abundance of Particulate Matter] which results in increased cleavage of PARP1 protein (PMID 30794693)
- [Oxygen deficiency co-treated with Blood Glucose deficiency co-treated with Particulate Matter] results in decreased expression of PARP10 mRNA (PMID 33729688)
- [Oxygen deficiency co-treated with Blood Glucose deficiency co-treated with Particulate Matter] results in decreased expression of PARP12 mRNA (PMID 33729688)
- [dan-shen root extract co-treated with Andrographis paniculata extract] inhibits the reaction [[Oxygen deficiency co-treated with Blood Glucose deficiency co-treated with Particulate Matter] results in decreased expression of PARP14 mRNA] (PMID 33729688)
- [Oxygen deficiency co-treated with Blood Glucose deficiency co-treated with Particulate Matter] results in decreased expression of PARP14 mRNA (PMID 33729688)
- [Oxygen deficiency co-treated with Blood Glucose deficiency co-treated with Particulate Matter] results in decreased expression of PARP9 mRNA (PMID 33729688)
- [dan-shen root extract co-treated with Andrographis paniculata extract] inhibits the reaction [[Oxygen deficiency co-treated with Blood Glucose deficiency co-treated with Particulate Matter] results in decreased expression of PARPBP mRNA] (PMID 33729688)
- [Oxygen deficiency co-treated with Blood Glucose deficiency co-treated with Particulate Matter] results in decreased expression of PARPBP mRNA (PMID 33729688)
- [Air Pollutants results in increased abundance of Particulate Matter] which results in increased expression of PAX5 mRNA (PMID 28106813)
- [dan-shen root extract co-treated with Andrographis paniculata extract] inhibits the reaction [[Oxygen deficiency co-treated with Blood Glucose deficiency co-treated with Particulate Matter] results in decreased expression of PBK mRNA] (PMID 33729688)
- [Oxygen deficiency co-treated with Blood Glucose deficiency co-treated with Particulate Matter] results in decreased expression of PBK mRNA (PMID 33729688)
- [Particulate Matter co-treated with Ovalbumin] results in decreased expression of PCBD1 mRNA (PMID 19176365)
- [Air Pollutants results in increased abundance of Particulate Matter] which results in increased expression of PCDH17 mRNA (PMID 28106813)
- [dan-shen root extract co-treated with Andrographis paniculata extract] inhibits the reaction [[Oxygen deficiency co-treated with Blood Glucose deficiency co-treated with Particulate Matter] results in decreased expression of PCLAF mRNA] (PMID 33729688)
- [Oxygen deficiency co-treated with Blood Glucose deficiency co-treated with Particulate Matter] results in decreased expression of PCLAF mRNA (PMID 33729688)
- [Air Pollutants results in increased abundance of Particulate Matter] which results in increased expression of PCMTD2 mRNA (PMID 28106813)
- U 0126 inhibits the reaction [Particulate Matter results in increased expression of PCNA mRNA] (PMID 32710959)
- U 0126 inhibits the reaction [Particulate Matter results in increased expression of PCNA protein] (PMID 32710959)
- [Air Pollutants results in increased abundance of Particulate Matter] which results in increased expression of PCP4L1 mRNA (PMID 28106813)
- [Oxygen deficiency co-treated with Blood Glucose deficiency co-treated with Particulate Matter] results in increased expression of PCSK1 mRNA (PMID 33729688)
- [Air Pollutants results in increased abundance of Particulate Matter] which results in decreased expression of PDE7B mRNA (PMID 28106813)
- [Air Pollutants results in increased abundance of Particulate Matter] which results in decreased expression of PDPN protein (PMID 34852269)
- [Oxygen deficiency co-treated with Blood Glucose deficiency co-treated with Particulate Matter] results in increased expression of PDPN mRNA (PMID 33729688)
- [Oxygen deficiency co-treated with Blood Glucose deficiency co-treated with Particulate Matter] results in decreased expression of PDPR mRNA (PMID 33729688)
- [Air Pollutants results in increased abundance of Particulate Matter] which results in decreased expression of PER1 mRNA (PMID 28106813)
- [Air Pollutants results in increased abundance of Particulate Matter] which results in decreased expression of PER2 mRNA (PMID 28106813)
- [Oxygen deficiency co-treated with Blood Glucose deficiency co-treated with Particulate Matter] results in decreased expression of PER2 mRNA (PMID 33729688)
- [Air Pollutants results in increased abundance of Particulate Matter] which results in decreased expression of PER3 mRNA (PMID 28106813)
- [dan-shen root extract co-treated with Andrographis paniculata extract] inhibits the reaction [[Oxygen deficiency co-treated with Blood Glucose deficiency co-treated with Particulate Matter] results in decreased expression of PER3 mRNA] (PMID 33729688)
- [Oxygen deficiency co-treated with Blood Glucose deficiency co-treated with Particulate Matter] results in decreased expression of PER3 mRNA (PMID 33729688)
- [Oxygen deficiency co-treated with Blood Glucose deficiency co-treated with Particulate Matter] results in decreased expression of PERM1 mRNA (PMID 33729688)
- [Oxygen deficiency co-treated with Blood Glucose deficiency co-treated with Particulate Matter] results in increased expression of PFKP mRNA (PMID 33729688)
- [Oxygen deficiency co-treated with Blood Glucose deficiency co-treated with Particulate Matter] results in increased expression of PGF mRNA (PMID 33729688)
- [Oxygen deficiency co-treated with Blood Glucose deficiency co-treated with Particulate Matter] results in increased expression of PGLYRP1 mRNA (PMID 33729688)
- [Oxygen deficiency co-treated with Blood Glucose deficiency co-treated with Particulate Matter] results in increased expression of PHF24 mRNA (PMID 33729688)
- [Oxygen deficiency co-treated with Blood Glucose deficiency co-treated with Particulate Matter] results in decreased expression of PI16 mRNA (PMID 33729688)
- [Smoke results in increased abundance of Particulate Matter] which affects the expression of PIGF mRNA (PMID 38750704)
- [Smoke results in increased abundance of Particulate Matter] which results in increased expression of PIGF protein (PMID 38750704)
- [Air Pollutants results in increased abundance of Particulate Matter] which results in decreased expression of PIGZ mRNA (PMID 28106813)
- [Oxygen deficiency co-treated with Blood Glucose deficiency co-treated with Particulate Matter] results in decreased expression of PIK3IP1 mRNA (PMID 33729688)
- [Oxygen deficiency co-treated with Blood Glucose deficiency co-treated with Particulate Matter] results in increased expression of PIK3R5 mRNA (PMID 33729688)
- [Air Pollutants results in increased abundance of Particulate Matter] which results in decreased expression of PILRA mRNA (PMID 28106813)
- [Air Pollutants results in increased abundance of Particulate Matter] which results in increased expression of PILRA mRNA (PMID 28106813)
- [dan-shen root extract co-treated with Andrographis paniculata extract] inhibits the reaction [[Oxygen deficiency co-treated with Blood Glucose deficiency co-treated with Particulate Matter] results in decreased expression of PIMREG mRNA] (PMID 33729688)
- [Oxygen deficiency co-treated with Blood Glucose deficiency co-treated with Particulate Matter] results in decreased expression of PIMREG mRNA (PMID 33729688)
- [Particulate Matter co-treated with Rotenone] results in decreased expression of PINK1 protein (PMID 33823232)
- Sirolimus inhibits the reaction [[Particulate Matter co-treated with Rotenone] results in decreased expression of PINK1 protein] (PMID 33823232)
- [Ovalbumin affects the susceptibility to Particulate Matter] which results in decreased expression of PIP5K1B mRNA (PMID 19176365)
